MNXR164646: alkyl sulfatase

Reaction: 2-oxoglutarate (MNXM1368744) + O2 (MNXM735438) + nonyl sufate (MNXM819224) = CO2 (MNXM13) + nonanal (MNXM19927) + H(+) (MNXM1) + succinate (MNXM25) + sulfate (MNXM58)
Mass and charge balanced.
Compounds:
- 2-oxoglutarate (MNXM1368744; chebi:16810), C5H4O5, charge -2, SMILES O=C([O-])CCC(=O)C(=O)[O-]
- O2 (MNXM735438; chebi:15379), O2, charge 0, SMILES O=O
- nonyl sufate (MNXM819224; chebi:157690), C9H19O4S, charge -1, SMILES CCCCCCCCCOS(=O)(=O)[O-]
- CO2 (MNXM13; chebi:16526), CO2, charge 0, SMILES O=C=O
- nonanal (MNXM19927; chebi:84268), C9H18O, charge 0, SMILES CCCCCCCCC=O
- H(+) (MNXM1; mnx:PROTON), H, charge 1, SMILES [H+]
- succinate (MNXM25; chebi:30031), C4H4O4, charge -2, SMILES O=C([O-])CCC(=O)[O-]
- sulfate (MNXM58; chebi:16189), O4S, charge -2, SMILES O=S(=O)([O-])[O-]
EC numbers: 1.14.11.77 (alkyl sulfatase)

The same reaction in each source database:
- MetaCyc RXN-20186: nonyl sulfate + dioxygen + 2-oxoglutarate => 1-nonanal + succinate + CO2 + sulfate + H+
- Rhea 65740: nonyl sufate + 2-oxoglutarate + O2 = nonanal + sulfate + succinate + CO2 + H(+)
